Selenocysteinyl-tRNA(Sec) biosynthesis in Mycobacterium bovis (strain BCG / Tokyo 172 / ATCC 35737 / TMC 1019)

Class: Aminoacyl-tRNA biosynthesis

Sub-pathway: L-seryl-tRNA(Sec) from L-serine and tRNA(Sec)
Step 1 of 1: Serine--tRNA ligase, gene serS (JTY_3899), UniProt C1AIU0, EC 6.1.1.11
  tRNA(Ser) + L-serine + ATP = L-seryl-tRNA(Ser) + AMP + diphosphate + H(+) [RHEA:12292]
  tRNA(Sec) + L-serine + ATP = L-seryl-tRNA(Sec) + AMP + diphosphate + H(+) [RHEA:42580]
  Location: Cytoplasm
  Evidence for the pathway: by sequence model
